Curated chemical-gene interactions, Comparative Toxicogenomics Database
Organism: Labeo bata

Effects on cell and tissue processes:
- [bisphenol A affects cholesterol homeostasis] which results in increased abundance of the compound, in Serum (PMID 32800225)

Compound: Cholesterol (MeSH D002784)
